tetramethrin
Mus musculus, Comparative Toxicogenomics Database, MeSH C009424

Interactions in context:
- tetramethrin inhibits the reaction [IGF1 protein results in increased import of Calcium] (PMID 1550224, 2460452, 2539779)
- tetramethrin inhibits the reaction [IGF2 protein results in increased import of Calcium] (PMID 2442157, 2539779)
